Benazepril Action Pathway (SMP0000145, PW000223)

Organism: Homo sapiens
Category: Metabolite Pathway / Drug Action

Summary
Benazepril (trade name: Lotensin) belongs to the class of drugs known as angiotensin-converting enzyme (ACE) inhibitors and is used primarily to lower high blood pressure (hypertension). This drug can also be used in the treatment of congestive heart failure and type II diabetes. Benazepril is a prodrug which, following oral administration, undergoes biotransformation in vivo into its active form benazeprilat via cleavage of its ester group by the liver. Angiotensin-converting enzyme (ACE) is a component of the body's renin–angiotensin–aldosterone system (RAAS) and cleaves inactive angiotensin I into the active vasoconstrictor angiotensin II. ACE (or kininase II) also degrades the potent vasodilator bradykinin. Consequently, ACE inhibitors decrease angiotensin II concentrations and increase bradykinin concentrations resulting in blood vessel dilation and thereby lowering blood pressure.

Reactions
1. Transport: Angiotensin-converting enzyme (ACE) => Angiotensin-converting enzyme (ACE)
2. Transport: Angiotensinogen (AGT) => Angiotensinogen (AGT)
3. Angiotensinogen (AGT) => Unknown + Angiotensin I; catalysed by Renin (REN); EC 3.4.23.15
4. Angiotensin I => Angiotensin II; catalysed by Angiotensin-converting enzyme (ACE)
5. Transport: Renin (REN) => Renin (REN)
6. Benazepril => Benazeprilat
7. Transport: Benazeprilat => Benazeprilat [Extracellular Space]

Regulation
Inhibition (-): Angiotensin-converting enzyme (ACE) [Extracellular Space]; Benazeprilat [Extracellular Space]; Benazeprilat inhibition of Angiotensin-converting enzyme

Linked pathways
Benazeprilat inhibition of Angiotensin-converting enzyme

Proteins
Angiotensinogen (AGT, P01019); Angiotensin-converting enzyme (ACE, P12821); Renin (REN, P00797)

Metabolites
Angiotensin I; Angiotensin II; Benazepril; Benazeprilat

References
PMID 1720384, PMID 1649623, PMID 10769174, PMID 10969042, PMID 6324167, PMID 3530608, PMID 6391881, PMID 6089875, PMID 2924688, PMID 1692023, PMID 29190205, PMID 23886814, PMID 24459521, PMID 19427492